MNXR159700: Methylmalate synthase

Reaction: (R)-2-Methylmalate + CoA = acetyl-CoA + pyruvate + H2O
Not balanced or not checked.
Compounds:
- (R)-2-Methylmalate (MNXM1091719; biggM:2mm__R)
- CoA (MNXM727276; chebi:57287), C21H32N7O16P3S, charge -4, SMILES CC(C)(COP(=O)([O-])OP(=O)([O-])OC[C@H]1O[C@@H](N2C=NC3=C2N=CN=C3N)[C@H](O)[C@@H]1OP(=O)([O-])[O-])[C@@H](O)C(=O)NCCC(=O)NCCS
- acetyl-CoA (MNXM1104266; chebi:57288), C23H34N7O17P3S, charge -4, SMILES CC(=O)SCCNC(=O)CCNC(=O)[C@H](O)C(C)(C)COP(=O)([O-])OP(=O)([O-])OC[C@H]1O[C@@H](N2C=NC3=C2N=CN=C3N)[C@H](O)[C@@H]1OP(=O)([O-])[O-]
- pyruvate (MNXM23; chebi:15361), C3H3O3, charge -1, SMILES CC(=O)C(=O)[O-]
- H2O (WATER; mnx:WATER), H2O, charge 0, SMILES [H]O[H]

The same reaction in each source database:
- BiGG MMS (Methylmalate synthase): Coenzyme A + H+ + (R)-2-Methylmalate = Acetyl-CoA + H2O H2O + Pyruvate
